Vorinostat (part 4 of 10)
Homo sapiens, Comparative Toxicogenomics Database, MeSH D000077337

- [NOG protein co-treated with Vorinostat co-treated with dorsomorphin co-treated with 4-(5-benzo(1,3)dioxol-5-yl-4-pyridin-2-yl-1H-imidazol-2-yl)benzamide] results in increased expression of DCC mRNA (PMID 27188386)
- [NOG protein co-treated with Vorinostat co-treated with dorsomorphin co-treated with 4-(5-benzo(1,3)dioxol-5-yl-4-pyridin-2-yl-1H-imidazol-2-yl)benzamide] results in decreased expression of DENND1A mRNA (PMID 27188386)
- [NOG protein co-treated with Vorinostat co-treated with dorsomorphin co-treated with 4-(5-benzo(1,3)dioxol-5-yl-4-pyridin-2-yl-1H-imidazol-2-yl)benzamide] results in increased expression of DENND4C mRNA (PMID 27188386)
- [NOG protein co-treated with Vorinostat co-treated with dorsomorphin co-treated with 4-(5-benzo(1,3)dioxol-5-yl-4-pyridin-2-yl-1H-imidazol-2-yl)benzamide] results in increased expression of DEPDC7 mRNA (PMID 27188386)
- [NOG protein co-treated with Vorinostat co-treated with dorsomorphin co-treated with 4-(5-benzo(1,3)dioxol-5-yl-4-pyridin-2-yl-1H-imidazol-2-yl)benzamide] results in increased expression of DEPTOR mRNA (PMID 27188386)
- [NOG protein co-treated with Vorinostat co-treated with dorsomorphin co-treated with 4-(5-benzo(1,3)dioxol-5-yl-4-pyridin-2-yl-1H-imidazol-2-yl)benzamide] results in decreased expression of DESI2 mRNA (PMID 27188386)
- [Vorinostat co-treated with Isotretinoin] results in increased expression of DHRS9 mRNA (PMID 18769122)
- [Bortezomib co-treated with Vorinostat] affects the localization of DIABLO protein (PMID 12893773)
- [NOG protein co-treated with Vorinostat co-treated with dorsomorphin co-treated with 4-(5-benzo(1,3)dioxol-5-yl-4-pyridin-2-yl-1H-imidazol-2-yl)benzamide] results in decreased expression of DIPK2A mRNA (PMID 27188386)
- [NOG protein co-treated with Vorinostat co-treated with dorsomorphin co-treated with 4-(5-benzo(1,3)dioxol-5-yl-4-pyridin-2-yl-1H-imidazol-2-yl)benzamide] results in decreased expression of DLK1 mRNA (PMID 27188386)
- [NOG protein co-treated with Vorinostat co-treated with dorsomorphin co-treated with 4-(5-benzo(1,3)dioxol-5-yl-4-pyridin-2-yl-1H-imidazol-2-yl)benzamide] results in decreased expression of DLL1 mRNA (PMID 27188386)
- [NOG protein co-treated with Vorinostat co-treated with dorsomorphin co-treated with 4-(5-benzo(1,3)dioxol-5-yl-4-pyridin-2-yl-1H-imidazol-2-yl)benzamide] results in increased expression of DLX2 mRNA (PMID 27188386)
- [NOG protein co-treated with Vorinostat co-treated with dorsomorphin co-treated with 4-(5-benzo(1,3)dioxol-5-yl-4-pyridin-2-yl-1H-imidazol-2-yl)benzamide] results in increased expression of DLX3 mRNA (PMID 27188386)
- [NOG protein co-treated with Vorinostat co-treated with dorsomorphin co-treated with 4-(5-benzo(1,3)dioxol-5-yl-4-pyridin-2-yl-1H-imidazol-2-yl)benzamide] results in increased expression of DNAJC12 mRNA (PMID 27188386)
- [NOG protein co-treated with Vorinostat co-treated with dorsomorphin co-treated with 4-(5-benzo(1,3)dioxol-5-yl-4-pyridin-2-yl-1H-imidazol-2-yl)benzamide] results in increased expression of DNER mRNA (PMID 27188386)
- [NOG protein co-treated with Vorinostat co-treated with dorsomorphin co-treated with 4-(5-benzo(1,3)dioxol-5-yl-4-pyridin-2-yl-1H-imidazol-2-yl)benzamide] results in increased expression of DOCK4 mRNA (PMID 27188386)
- [NOG protein co-treated with Vorinostat co-treated with dorsomorphin co-treated with 4-(5-benzo(1,3)dioxol-5-yl-4-pyridin-2-yl-1H-imidazol-2-yl)benzamide] results in increased expression of DOK5 mRNA (PMID 27188386)
- [NOG protein co-treated with Vorinostat co-treated with dorsomorphin co-treated with 4-(5-benzo(1,3)dioxol-5-yl-4-pyridin-2-yl-1H-imidazol-2-yl)benzamide] results in increased expression of DOK6 mRNA (PMID 27188386)
- [NOG protein co-treated with Vorinostat co-treated with dorsomorphin co-treated with 4-(5-benzo(1,3)dioxol-5-yl-4-pyridin-2-yl-1H-imidazol-2-yl)benzamide] results in increased expression of DPY19L1 mRNA (PMID 27188386)
- [NOG protein co-treated with Vorinostat co-treated with dorsomorphin co-treated with 4-(5-benzo(1,3)dioxol-5-yl-4-pyridin-2-yl-1H-imidazol-2-yl)benzamide] results in increased expression of DRAIC mRNA (PMID 27188386)
- [NOG protein co-treated with Vorinostat co-treated with dorsomorphin co-treated with 4-(5-benzo(1,3)dioxol-5-yl-4-pyridin-2-yl-1H-imidazol-2-yl)benzamide] results in decreased expression of DRD2 mRNA (PMID 27188386)
- [NOG protein co-treated with Vorinostat co-treated with dorsomorphin co-treated with 4-(5-benzo(1,3)dioxol-5-yl-4-pyridin-2-yl-1H-imidazol-2-yl)benzamide] results in increased expression of DSC2 mRNA (PMID 27188386)
- [NOG protein co-treated with Vorinostat co-treated with dorsomorphin co-treated with 4-(5-benzo(1,3)dioxol-5-yl-4-pyridin-2-yl-1H-imidazol-2-yl)benzamide] results in increased expression of DTD2 mRNA (PMID 27188386)
- [NOG protein co-treated with Vorinostat co-treated with dorsomorphin co-treated with 4-(5-benzo(1,3)dioxol-5-yl-4-pyridin-2-yl-1H-imidazol-2-yl)benzamide] results in increased expression of EBF1 mRNA (PMID 27188386)
- [NOG protein co-treated with Vorinostat co-treated with dorsomorphin co-treated with 4-(5-benzo(1,3)dioxol-5-yl-4-pyridin-2-yl-1H-imidazol-2-yl)benzamide] results in increased expression of EDNRA mRNA (PMID 27188386)
- [NOG protein co-treated with Vorinostat co-treated with dorsomorphin co-treated with 4-(5-benzo(1,3)dioxol-5-yl-4-pyridin-2-yl-1H-imidazol-2-yl)benzamide] results in increased expression of EDNRB mRNA (PMID 27188386)
- [NOG protein co-treated with Vorinostat co-treated with dorsomorphin co-treated with 4-(5-benzo(1,3)dioxol-5-yl-4-pyridin-2-yl-1H-imidazol-2-yl)benzamide] results in decreased expression of EFHD1 mRNA (PMID 27188386)
- [NOG protein co-treated with Vorinostat co-treated with dorsomorphin co-treated with 4-(5-benzo(1,3)dioxol-5-yl-4-pyridin-2-yl-1H-imidazol-2-yl)benzamide] results in increased expression of EFNA1 mRNA (PMID 27188386)
- [NOG protein co-treated with Vorinostat co-treated with dorsomorphin co-treated with 4-(5-benzo(1,3)dioxol-5-yl-4-pyridin-2-yl-1H-imidazol-2-yl)benzamide] results in decreased expression of EFR3B mRNA (PMID 27188386)
- [NOG protein co-treated with Vorinostat co-treated with dorsomorphin co-treated with 4-(5-benzo(1,3)dioxol-5-yl-4-pyridin-2-yl-1H-imidazol-2-yl)benzamide] results in decreased expression of EGF mRNA (PMID 27188386)
- [NOG protein co-treated with Vorinostat co-treated with dorsomorphin co-treated with 4-(5-benzo(1,3)dioxol-5-yl-4-pyridin-2-yl-1H-imidazol-2-yl)benzamide] results in increased expression of EGFL6 mRNA (PMID 27188386)
- [NOG protein co-treated with Vorinostat co-treated with dorsomorphin co-treated with 4-(5-benzo(1,3)dioxol-5-yl-4-pyridin-2-yl-1H-imidazol-2-yl)benzamide] results in increased expression of EGFLAM mRNA (PMID 27188386)
- [Decitabine co-treated with Vorinostat] affects the expression of EHD3 mRNA (PMID 17330099)
- FADD protein promotes the reaction [[Sorafenib co-treated with Vorinostat] results in increased phosphorylation of EIF2A protein] (PMID 18787411)
- FAS protein promotes the reaction [[Sorafenib co-treated with Vorinostat] results in increased phosphorylation of EIF2A protein] (PMID 18787411)
- [Sorafenib co-treated with Vorinostat] results in increased phosphorylation of EIF2A protein (PMID 18787411)
- FADD protein promotes the reaction [[Sorafenib co-treated with Vorinostat] results in increased phosphorylation of EIF2AK3 protein] (PMID 18787411)
- FAS protein promotes the reaction [[Sorafenib co-treated with Vorinostat] results in increased phosphorylation of EIF2AK3 protein] (PMID 18787411)
- [Sorafenib co-treated with Vorinostat] promotes the reaction [FAS protein binds to EIF2AK3 protein] (PMID 18787411)
- [Sorafenib co-treated with Vorinostat] results in increased phosphorylation of EIF2AK3 protein (PMID 18787411)
- ELF3 protein inhibits the reaction [Vorinostat inhibits the reaction [IL1A protein results in decreased expression of SOX9 mRNA]] (PMID 34250664)
- ELF3 protein inhibits the reaction [Vorinostat inhibits the reaction [IL1A protein results in decreased expression of SOX9 protein]] (PMID 34250664)
- ELF3 protein inhibits the reaction [Vorinostat inhibits the reaction [IL1A protein results in increased expression of MMP13 mRNA]] (PMID 34250664)
- ELF3 protein inhibits the reaction [Vorinostat inhibits the reaction [IL1A protein results in increased expression of MMP13 protein]] (PMID 34250664)
- Vorinostat inhibits the reaction [IL1A protein results in increased expression of ELF3 mRNA] (PMID 34250664)
- Vorinostat inhibits the reaction [IL1A protein results in increased expression of ELF3 protein] (PMID 34250664)
- [NOG protein co-treated with Vorinostat co-treated with dorsomorphin co-treated with 4-(5-benzo(1,3)dioxol-5-yl-4-pyridin-2-yl-1H-imidazol-2-yl)benzamide] results in increased expression of ELK3 mRNA (PMID 27188386)
- [NOG protein co-treated with Vorinostat co-treated with dorsomorphin co-treated with 4-(5-benzo(1,3)dioxol-5-yl-4-pyridin-2-yl-1H-imidazol-2-yl)benzamide] results in decreased expression of EMILIN3 mRNA (PMID 27188386)
- [NOG protein co-treated with Vorinostat co-treated with dorsomorphin co-treated with 4-(5-benzo(1,3)dioxol-5-yl-4-pyridin-2-yl-1H-imidazol-2-yl)benzamide] results in increased expression of EMP1 mRNA (PMID 27188386)
- [Decitabine co-treated with Vorinostat] affects the expression of ENO2 mRNA (PMID 17330099)
- [NOG protein co-treated with Vorinostat co-treated with dorsomorphin co-treated with 4-(5-benzo(1,3)dioxol-5-yl-4-pyridin-2-yl-1H-imidazol-2-yl)benzamide] results in increased expression of ENPP1 mRNA (PMID 27188386)
- [NOG protein co-treated with Vorinostat co-treated with dorsomorphin co-treated with 4-(5-benzo(1,3)dioxol-5-yl-4-pyridin-2-yl-1H-imidazol-2-yl)benzamide] results in increased expression of EOGT mRNA (PMID 27188386)
- EP300 protein affects the reaction [[Vorinostat co-treated with Quercetin] results in increased expression of TNFRSF10B protein] (PMID 30958996)
- [Vorinostat co-treated with Quercetin] results in increased expression of EP300 protein (PMID 30958996)
- Vorinostat promotes the reaction [EP300 protein binds to RELA protein] (PMID 20421217)
- [NOG protein co-treated with Vorinostat co-treated with dorsomorphin co-treated with 4-(5-benzo(1,3)dioxol-5-yl-4-pyridin-2-yl-1H-imidazol-2-yl)benzamide] results in increased expression of EPB41L5 mRNA (PMID 27188386)
- [NOG protein co-treated with Vorinostat co-treated with dorsomorphin co-treated with 4-(5-benzo(1,3)dioxol-5-yl-4-pyridin-2-yl-1H-imidazol-2-yl)benzamide] results in increased expression of EPCAM mRNA (PMID 27188386)
- [NOG protein co-treated with Vorinostat co-treated with dorsomorphin co-treated with 4-(5-benzo(1,3)dioxol-5-yl-4-pyridin-2-yl-1H-imidazol-2-yl)benzamide] results in decreased expression of EPHA4 mRNA (PMID 27188386)
- [NOG protein co-treated with Vorinostat co-treated with dorsomorphin co-treated with 4-(5-benzo(1,3)dioxol-5-yl-4-pyridin-2-yl-1H-imidazol-2-yl)benzamide] results in decreased expression of EPHB2 mRNA (PMID 27188386)
- Vorinostat results in increased ubiquitination of and results in increased degradation of and results in decreased expression of ERBB2 protein (PMID 16144943)
- [NOG protein co-treated with Vorinostat co-treated with dorsomorphin co-treated with 4-(5-benzo(1,3)dioxol-5-yl-4-pyridin-2-yl-1H-imidazol-2-yl)benzamide] results in increased expression of ERBB3 mRNA (PMID 27188386)
- [NOG protein co-treated with Vorinostat co-treated with dorsomorphin co-treated with 4-(5-benzo(1,3)dioxol-5-yl-4-pyridin-2-yl-1H-imidazol-2-yl)benzamide] results in increased expression of ERMN mRNA (PMID 27188386)
- [NOG protein co-treated with Vorinostat co-treated with dorsomorphin co-treated with 4-(5-benzo(1,3)dioxol-5-yl-4-pyridin-2-yl-1H-imidazol-2-yl)benzamide] results in increased expression of ERP27 mRNA (PMID 27188386)
- STUB1 protein promotes the reaction [Vorinostat results in increased degradation of ESR1 protein] (PMID 18342836)
- Vorinostat inhibits the reaction [Estradiol results in increased activity of ESR1 protein] (PMID 30818834)
- Vorinostat inhibits the reaction [XCT790 results in decreased activity of ESRRA protein] (PMID 30818834)
- [NOG protein co-treated with Vorinostat co-treated with dorsomorphin co-treated with 4-(5-benzo(1,3)dioxol-5-yl-4-pyridin-2-yl-1H-imidazol-2-yl)benzamide] results in increased expression of ESRRG mRNA (PMID 27188386)
- [NOG protein co-treated with Vorinostat co-treated with dorsomorphin co-treated with 4-(5-benzo(1,3)dioxol-5-yl-4-pyridin-2-yl-1H-imidazol-2-yl)benzamide] results in increased expression of ETNK1 mRNA (PMID 27188386)
- [NOG protein co-treated with Vorinostat co-treated with dorsomorphin co-treated with 4-(5-benzo(1,3)dioxol-5-yl-4-pyridin-2-yl-1H-imidazol-2-yl)benzamide] results in increased expression of ETS1 mRNA (PMID 27188386)
- [NOG protein co-treated with Vorinostat co-treated with dorsomorphin co-treated with 4-(5-benzo(1,3)dioxol-5-yl-4-pyridin-2-yl-1H-imidazol-2-yl)benzamide] results in decreased expression of EWSR1 mRNA (PMID 27188386)
- [NOG protein co-treated with Vorinostat co-treated with dorsomorphin co-treated with 4-(5-benzo(1,3)dioxol-5-yl-4-pyridin-2-yl-1H-imidazol-2-yl)benzamide] results in increased expression of EYA4 mRNA (PMID 27188386)
- [NOG protein co-treated with Vorinostat co-treated with dorsomorphin co-treated with 4-(5-benzo(1,3)dioxol-5-yl-4-pyridin-2-yl-1H-imidazol-2-yl)benzamide] results in decreased expression of F11 mRNA (PMID 27188386)
- [NOG protein co-treated with Vorinostat co-treated with dorsomorphin co-treated with 4-(5-benzo(1,3)dioxol-5-yl-4-pyridin-2-yl-1H-imidazol-2-yl)benzamide] results in decreased expression of F11R mRNA (PMID 27188386)
- [NOG protein co-treated with Vorinostat co-treated with dorsomorphin co-treated with 4-(5-benzo(1,3)dioxol-5-yl-4-pyridin-2-yl-1H-imidazol-2-yl)benzamide] results in increased expression of F2 mRNA (PMID 27188386)
- [NOG protein co-treated with Vorinostat co-treated with dorsomorphin co-treated with 4-(5-benzo(1,3)dioxol-5-yl-4-pyridin-2-yl-1H-imidazol-2-yl)benzamide] results in decreased expression of F2RL2 mRNA (PMID 27188386)
- [NOG protein co-treated with Vorinostat co-treated with dorsomorphin co-treated with 4-(5-benzo(1,3)dioxol-5-yl-4-pyridin-2-yl-1H-imidazol-2-yl)benzamide] results in increased expression of FABP3 mRNA (PMID 27188386)
- [NOG protein co-treated with Vorinostat co-treated with dorsomorphin co-treated with 4-(5-benzo(1,3)dioxol-5-yl-4-pyridin-2-yl-1H-imidazol-2-yl)benzamide] results in increased expression of FABP5 mRNA (PMID 27188386)
- [NOG protein co-treated with Vorinostat co-treated with dorsomorphin co-treated with 4-(5-benzo(1,3)dioxol-5-yl-4-pyridin-2-yl-1H-imidazol-2-yl)benzamide] results in increased expression of FABP7 mRNA (PMID 27188386)
- [NOG protein co-treated with Vorinostat co-treated with dorsomorphin co-treated with 4-(5-benzo(1,3)dioxol-5-yl-4-pyridin-2-yl-1H-imidazol-2-yl)benzamide] results in decreased expression of FAM107A mRNA (PMID 27188386)
- [NOG protein co-treated with Vorinostat co-treated with dorsomorphin co-treated with 4-(5-benzo(1,3)dioxol-5-yl-4-pyridin-2-yl-1H-imidazol-2-yl)benzamide] results in increased expression of FAM114A1 mRNA (PMID 27188386)
- [NOG protein co-treated with Vorinostat co-treated with dorsomorphin co-treated with 4-(5-benzo(1,3)dioxol-5-yl-4-pyridin-2-yl-1H-imidazol-2-yl)benzamide] results in increased expression of FAM13C mRNA (PMID 27188386)
- [NOG protein co-treated with Vorinostat co-treated with dorsomorphin co-treated with 4-(5-benzo(1,3)dioxol-5-yl-4-pyridin-2-yl-1H-imidazol-2-yl)benzamide] results in decreased expression of FAM149A mRNA (PMID 27188386)
- [NOG protein co-treated with Vorinostat co-treated with dorsomorphin co-treated with 4-(5-benzo(1,3)dioxol-5-yl-4-pyridin-2-yl-1H-imidazol-2-yl)benzamide] results in increased expression of FAM162A mRNA (PMID 27188386)
- [NOG protein co-treated with Vorinostat co-treated with dorsomorphin co-treated with 4-(5-benzo(1,3)dioxol-5-yl-4-pyridin-2-yl-1H-imidazol-2-yl)benzamide] results in increased expression of FAM162B mRNA (PMID 27188386)
- [NOG protein co-treated with Vorinostat co-treated with dorsomorphin co-treated with 4-(5-benzo(1,3)dioxol-5-yl-4-pyridin-2-yl-1H-imidazol-2-yl)benzamide] results in increased expression of FAM181B mRNA (PMID 27188386)
- [NOG protein co-treated with Vorinostat co-treated with dorsomorphin co-treated with 4-(5-benzo(1,3)dioxol-5-yl-4-pyridin-2-yl-1H-imidazol-2-yl)benzamide] results in increased expression of FAM89A mRNA (PMID 27188386)
- [NOG protein co-treated with Vorinostat co-treated with dorsomorphin co-treated with 4-(5-benzo(1,3)dioxol-5-yl-4-pyridin-2-yl-1H-imidazol-2-yl)benzamide] results in increased expression of FANCB mRNA (PMID 27188386)
- [Bortezomib co-treated with Vorinostat] results in increased expression of FAS protein (PMID 17351739)
- fumonisin B1 inhibits the reaction [[Sorafenib co-treated with Vorinostat] affects the localization of and results in increased activity of FAS protein] (PMID 18787411)
- [NOG protein co-treated with Vorinostat co-treated with dorsomorphin co-treated with 4-(5-benzo(1,3)dioxol-5-yl-4-pyridin-2-yl-1H-imidazol-2-yl)benzamide] results in increased expression of FAS mRNA (PMID 27188386)
- SMPD1 protein promotes the reaction [[Vorinostat co-treated with Sorafenib] affects the localization of FAS protein] (PMID 18787411)
- thermozymocidin inhibits the reaction [[Sorafenib co-treated with Vorinostat] affects the localization of and results in increased activity of FAS protein] (PMID 18787411)
- [Vorinostat co-treated with Sorafenib] affects the localization of FAS protein (PMID 18787411)
- [Vorinostat co-treated with Sorafenib] results in increased activity of FAS protein (PMID 18787411)
- [Bortezomib co-treated with Vorinostat] results in increased expression of FASLG mRNA (PMID 17351739)
- [Bortezomib co-treated with Vorinostat] results in increased expression of FASLG protein (PMID 17351739)
- Curcumin inhibits the reaction [[Vorinostat co-treated with Bortezomib] results in increased expression of FASLG protein] (PMID 17351739)
- [NOG protein co-treated with Vorinostat co-treated with dorsomorphin co-treated with 4-(5-benzo(1,3)dioxol-5-yl-4-pyridin-2-yl-1H-imidazol-2-yl)benzamide] results in increased expression of FBLN1 mRNA (PMID 27188386)
- [NOG protein co-treated with Vorinostat co-treated with dorsomorphin co-treated with 4-(5-benzo(1,3)dioxol-5-yl-4-pyridin-2-yl-1H-imidazol-2-yl)benzamide] results in decreased expression of FBLN7 mRNA (PMID 27188386)
- [NOG protein co-treated with Vorinostat co-treated with dorsomorphin co-treated with 4-(5-benzo(1,3)dioxol-5-yl-4-pyridin-2-yl-1H-imidazol-2-yl)benzamide] results in decreased expression of FBN1 mRNA (PMID 27188386)
- [NOG protein co-treated with Vorinostat co-treated with dorsomorphin co-treated with 4-(5-benzo(1,3)dioxol-5-yl-4-pyridin-2-yl-1H-imidazol-2-yl)benzamide] results in decreased expression of FBXL14 mRNA (PMID 27188386)
- [NOG protein co-treated with Vorinostat co-treated with dorsomorphin co-treated with 4-(5-benzo(1,3)dioxol-5-yl-4-pyridin-2-yl-1H-imidazol-2-yl)benzamide] results in decreased expression of FBXO16 mRNA (PMID 27188386)
- [NOG protein co-treated with Vorinostat co-treated with dorsomorphin co-treated with 4-(5-benzo(1,3)dioxol-5-yl-4-pyridin-2-yl-1H-imidazol-2-yl)benzamide] results in decreased expression of FEZF2 mRNA (PMID 27188386)
- [NOG protein co-treated with Vorinostat co-treated with dorsomorphin co-treated with 4-(5-benzo(1,3)dioxol-5-yl-4-pyridin-2-yl-1H-imidazol-2-yl)benzamide] results in decreased expression of FGF9 mRNA (PMID 27188386)
- [NOG protein co-treated with Vorinostat co-treated with dorsomorphin co-treated with 4-(5-benzo(1,3)dioxol-5-yl-4-pyridin-2-yl-1H-imidazol-2-yl)benzamide] results in decreased expression of FGFR1 mRNA (PMID 27188386)
- [Decitabine co-treated with Vorinostat] affects the expression of FHL2 mRNA (PMID 17330099)
- [NOG protein co-treated with Vorinostat co-treated with dorsomorphin co-treated with 4-(5-benzo(1,3)dioxol-5-yl-4-pyridin-2-yl-1H-imidazol-2-yl)benzamide] results in decreased expression of FHOD3 mRNA (PMID 27188386)
- [NOG protein co-treated with Vorinostat co-treated with dorsomorphin co-treated with 4-(5-benzo(1,3)dioxol-5-yl-4-pyridin-2-yl-1H-imidazol-2-yl)benzamide] results in increased expression of FIBIN mRNA (PMID 27188386)
- [NOG protein co-treated with Vorinostat co-treated with dorsomorphin co-treated with 4-(5-benzo(1,3)dioxol-5-yl-4-pyridin-2-yl-1H-imidazol-2-yl)benzamide] results in increased expression of FKBP11 mRNA (PMID 27188386)
- [NOG protein co-treated with Vorinostat co-treated with dorsomorphin co-treated with 4-(5-benzo(1,3)dioxol-5-yl-4-pyridin-2-yl-1H-imidazol-2-yl)benzamide] results in increased expression of FKBP14 mRNA (PMID 27188386)
- [NOG protein co-treated with Vorinostat co-treated with dorsomorphin co-treated with 4-(5-benzo(1,3)dioxol-5-yl-4-pyridin-2-yl-1H-imidazol-2-yl)benzamide] results in increased expression of FLT1 mRNA (PMID 27188386)
- [NOG protein co-treated with Vorinostat co-treated with dorsomorphin co-treated with 4-(5-benzo(1,3)dioxol-5-yl-4-pyridin-2-yl-1H-imidazol-2-yl)benzamide] results in increased expression of FLVCR2 mRNA (PMID 27188386)
- [NOG protein co-treated with Vorinostat co-treated with dorsomorphin co-treated with 4-(5-benzo(1,3)dioxol-5-yl-4-pyridin-2-yl-1H-imidazol-2-yl)benzamide] results in decreased expression of FMN2 mRNA (PMID 27188386)
- [NOG protein co-treated with Vorinostat co-treated with dorsomorphin co-treated with 4-(5-benzo(1,3)dioxol-5-yl-4-pyridin-2-yl-1H-imidazol-2-yl)benzamide] results in decreased expression of FNDC5 mRNA (PMID 27188386)
- [NOG protein co-treated with Vorinostat co-treated with dorsomorphin co-treated with 4-(5-benzo(1,3)dioxol-5-yl-4-pyridin-2-yl-1H-imidazol-2-yl)benzamide] results in decreased expression of FOSL2 mRNA (PMID 27188386)
- [NOG protein co-treated with Vorinostat co-treated with dorsomorphin co-treated with 4-(5-benzo(1,3)dioxol-5-yl-4-pyridin-2-yl-1H-imidazol-2-yl)benzamide] results in increased expression of FOXC1 mRNA (PMID 27188386)
- [NOG protein co-treated with Vorinostat co-treated with dorsomorphin co-treated with 4-(5-benzo(1,3)dioxol-5-yl-4-pyridin-2-yl-1H-imidazol-2-yl)benzamide] results in increased expression of FOXD3 mRNA (PMID 27188386)
- [Decitabine co-treated with Vorinostat] affects the expression of FOXO1 mRNA (PMID 17330099)
- [NOG protein co-treated with Vorinostat co-treated with dorsomorphin co-treated with 4-(5-benzo(1,3)dioxol-5-yl-4-pyridin-2-yl-1H-imidazol-2-yl)benzamide] results in decreased expression of FRY mRNA (PMID 27188386)
- [Decitabine co-treated with Vorinostat] affects the expression of FXYD6 mRNA (PMID 17330099)
- [NOG protein co-treated with Vorinostat co-treated with dorsomorphin co-treated with 4-(5-benzo(1,3)dioxol-5-yl-4-pyridin-2-yl-1H-imidazol-2-yl)benzamide] results in decreased expression of FYB2 mRNA (PMID 27188386)
- [NOG protein co-treated with Vorinostat co-treated with dorsomorphin co-treated with 4-(5-benzo(1,3)dioxol-5-yl-4-pyridin-2-yl-1H-imidazol-2-yl)benzamide] results in decreased expression of FZD2 mRNA (PMID 27188386)
- [NOG protein co-treated with Vorinostat co-treated with dorsomorphin co-treated with 4-(5-benzo(1,3)dioxol-5-yl-4-pyridin-2-yl-1H-imidazol-2-yl)benzamide] results in increased expression of GABRB2 mRNA (PMID 27188386)
- [NOG protein co-treated with Vorinostat co-treated with dorsomorphin co-treated with 4-(5-benzo(1,3)dioxol-5-yl-4-pyridin-2-yl-1H-imidazol-2-yl)benzamide] results in increased expression of GAD1 mRNA (PMID 27188386)
- [NOG protein co-treated with Vorinostat co-treated with dorsomorphin co-treated with 4-(5-benzo(1,3)dioxol-5-yl-4-pyridin-2-yl-1H-imidazol-2-yl)benzamide] results in increased expression of GALNT3 mRNA (PMID 27188386)
- [NOG protein co-treated with Vorinostat co-treated with dorsomorphin co-treated with 4-(5-benzo(1,3)dioxol-5-yl-4-pyridin-2-yl-1H-imidazol-2-yl)benzamide] results in increased expression of GAP43 mRNA (PMID 27188386)
- [Decitabine co-treated with Vorinostat] affects the expression of GAS2L1 mRNA (PMID 17330099)
- [NOG protein co-treated with Vorinostat co-treated with dorsomorphin co-treated with 4-(5-benzo(1,3)dioxol-5-yl-4-pyridin-2-yl-1H-imidazol-2-yl)benzamide] results in decreased expression of GAS7 mRNA (PMID 27188386)
- [NOG protein co-treated with Vorinostat co-treated with dorsomorphin co-treated with 4-(5-benzo(1,3)dioxol-5-yl-4-pyridin-2-yl-1H-imidazol-2-yl)benzamide] results in increased expression of GATA3 mRNA (PMID 27188386)
- [Vorinostat co-treated with Isotretinoin] results in increased expression of GATA3 mRNA (PMID 18769122)
- [NOG protein co-treated with Vorinostat co-treated with dorsomorphin co-treated with 4-(5-benzo(1,3)dioxol-5-yl-4-pyridin-2-yl-1H-imidazol-2-yl)benzamide] results in decreased expression of GCNT1 mRNA (PMID 27188386)
- [NOG protein co-treated with Vorinostat co-treated with dorsomorphin co-treated with 4-(5-benzo(1,3)dioxol-5-yl-4-pyridin-2-yl-1H-imidazol-2-yl)benzamide] results in decreased expression of GCNT2 mRNA (PMID 27188386)
- [Decitabine co-treated with Vorinostat] affects the expression of GFI1 mRNA (PMID 17330099)
- [NOG protein co-treated with Vorinostat co-treated with dorsomorphin co-treated with 4-(5-benzo(1,3)dioxol-5-yl-4-pyridin-2-yl-1H-imidazol-2-yl)benzamide] results in increased expression of GFRA1 mRNA (PMID 27188386)
- [NOG protein co-treated with Vorinostat co-treated with dorsomorphin co-treated with 4-(5-benzo(1,3)dioxol-5-yl-4-pyridin-2-yl-1H-imidazol-2-yl)benzamide] results in decreased expression of GHRH mRNA (PMID 27188386)
- [NOG protein co-treated with Vorinostat co-treated with dorsomorphin co-treated with 4-(5-benzo(1,3)dioxol-5-yl-4-pyridin-2-yl-1H-imidazol-2-yl)benzamide] results in increased expression of GLT8D2 mRNA (PMID 27188386)
- [NOG protein co-treated with Vorinostat co-treated with dorsomorphin co-treated with 4-(5-benzo(1,3)dioxol-5-yl-4-pyridin-2-yl-1H-imidazol-2-yl)benzamide] results in decreased expression of GLUD2 mRNA (PMID 27188386)
- [NOG protein co-treated with Vorinostat co-treated with dorsomorphin co-treated with 4-(5-benzo(1,3)dioxol-5-yl-4-pyridin-2-yl-1H-imidazol-2-yl)benzamide] results in increased expression of GNG11 mRNA (PMID 27188386)
- [NOG protein co-treated with Vorinostat co-treated with dorsomorphin co-treated with 4-(5-benzo(1,3)dioxol-5-yl-4-pyridin-2-yl-1H-imidazol-2-yl)benzamide] results in increased expression of GNGT1 mRNA (PMID 27188386)
- [NOG protein co-treated with Vorinostat co-treated with dorsomorphin co-treated with 4-(5-benzo(1,3)dioxol-5-yl-4-pyridin-2-yl-1H-imidazol-2-yl)benzamide] results in decreased expression of GPC3 mRNA (PMID 27188386)
- [NOG protein co-treated with Vorinostat co-treated with dorsomorphin co-treated with 4-(5-benzo(1,3)dioxol-5-yl-4-pyridin-2-yl-1H-imidazol-2-yl)benzamide] results in increased expression of GPD1L mRNA (PMID 27188386)
- [NOG protein co-treated with Vorinostat co-treated with dorsomorphin co-treated with 4-(5-benzo(1,3)dioxol-5-yl-4-pyridin-2-yl-1H-imidazol-2-yl)benzamide] results in decreased expression of GPRC5B mRNA (PMID 27188386)
- [NOG protein co-treated with Vorinostat co-treated with dorsomorphin co-treated with 4-(5-benzo(1,3)dioxol-5-yl-4-pyridin-2-yl-1H-imidazol-2-yl)benzamide] results in increased expression of GREM1 mRNA (PMID 27188386)
- [NOG protein co-treated with Vorinostat co-treated with dorsomorphin co-treated with 4-(5-benzo(1,3)dioxol-5-yl-4-pyridin-2-yl-1H-imidazol-2-yl)benzamide] results in increased expression of GRHL3 mRNA (PMID 27188386)
- [NOG protein co-treated with Vorinostat co-treated with dorsomorphin co-treated with 4-(5-benzo(1,3)dioxol-5-yl-4-pyridin-2-yl-1H-imidazol-2-yl)benzamide] results in increased expression of GRIA2 mRNA (PMID 27188386)
- [NOG protein co-treated with Vorinostat co-treated with dorsomorphin co-treated with 4-(5-benzo(1,3)dioxol-5-yl-4-pyridin-2-yl-1H-imidazol-2-yl)benzamide] results in increased expression of GRIA4 mRNA (PMID 27188386)
